ABCG2: innate immunity interactions
Curated in InnateDB. Organism: Homo sapiens.

- ABCG2 interacts with GLI1 (physical association; ABCG2 dna). chromatin immunoprecipitation assay, epithelial cell, embryonic kidney cell line, PMID 21625222